LFNG (Homo sapiens): relations recorded in Comparative Toxicogenomics Database
Gene-to-gene relations here were derived automatically, often by joining two papers through a shared chemical. They need not mean that one gene acts on the other.

LFNG has its expression controlled by FGF2 [PMID 37664457]; INS [PMID 28628672]; NOG [PMID 27188386]; TGFB1 [PMID 30165855].
LFNG is affected by 17beta-estradiol [PMID 20660070, 21185374, 23019147, 30165855, 31614463]; 2,3,7,8-tetrachlorodibenzodioxine [PMID 21296121]; 3-isobutyl-1-methyl-7H-xanthine [PMID 28628672]; 5-aza-2'-deoxycytidine [PMID 23300844]; Aflatoxin B2 alpha [PMID 30157460]; Arsenic Trioxide [PMID 20458559]; Copper [PMID 20971185]; Delta(9)-tetrahydrocannabinol [PMID 29691375]; N(alpha)-methyl-L-tryptophan [PMID 31054353]; N-Nitrosopyrrolidine [PMID 32234424]; O-methyleugenol [PMID 32234424]; acrylamide [PMID 32763439]; aldehyde [PMID 25014914]; all-trans-retinoic acid [PMID 21934132, 23830798]; aristolochic acid A [PMID 33212167]; atrazine [PMID 22378314]; benzo[a]pyrene [PMID 27901495, 30157460, 32234424]; benzo[e]pyrene [PMID 30157460]; birabresib [PMID 35486664]; bis(2-ethylhexyl) phthalate [PMID 31163220]; bisphenol A [PMID 31601247]; bisphenol F [PMID 28628672]; butanal [PMID 26079696]; calcitriol [PMID 16002434, 21592394]; cannabidiol [PMID 33244087].
LFNG is affected by cisplatin [PMID 23300844, 27392435]; copper(II) sulfate [PMID 19549813]; dexamethasone [PMID 28628672]; dinophysistoxin 1 [PMID 28939011]; dioxygen [PMID 26516004]; diuron [PMID 35967413]; dorsomorphin [PMID 27188386]; fulvestrant [PMID 31601247]; genistein [PMID 23019147]; hydrogen peroxide [PMID 20044591]; indometacin [PMID 28628672]; iron dichloride [PMID 35984750]; iron molecular entity [PMID 28483490]; leflunomide [PMID 28988120]; methapyrilene [PMID 30157460]; methylmercury chloride [PMID 28001369]; mono(2-ethylhexyl) phthalate [PMID 22321834]; nickel atom [PMID 23195993]; p-chloromercuribenzoic acid [PMID 26272509, 27188386]; pentanal [PMID 26079696]; phenylmercury acetate [PMID 26272509, 27188386]; progesterone [PMID 20660070]; propanal [PMID 26079696]; propionic acid [PMID 31526819]; silicon dioxide [PMID 25895662].
LFNG is affected by sodium arsenite [PMID 28589171]; succimer [PMID 26378955]; sulforaphane [PMID 31838189]; sulindac [PMID 11906190]; testosterone [PMID 21592394]; trichostatin A [PMID 24935251, 26272509, 27188386]; triclosan [PMID 30510588]; tunicamycin [PMID 22378314]; urethane [PMID 28818685]; valproic acid [PMID 23179753, 23527032, 24383497, 26272509, 27188386, 27693483 and 1 more]; vorinostat [PMID 27188386].